Kinetic measurements of one enzymatic reaction
Homo sapiens: diacylglycerol diphosphate phosphatase (EC 3.1.3.81), PLPP4 (Q5VZY2). Source: Cloning and characterization of DPPL1 and DPPL2, representatives of a novel type of mammalian phosphatidate phosphatase (PMID 17590538).
  - forward direction; recombinant; 37 °C; concentration(unknown compound) 4e-07 M, Km(Dioctanoylglycerol pyrophosphate) 0.000104 ± 1.4e-05 M
Homo sapiens: diacylglycerol diphosphate phosphatase (EC 3.1.3.81), PLPP5 (Q8NEB5). Source: Cloning and characterization of DPPL1 and DPPL2, representatives of a novel type of mammalian phosphatidate phosphatase (PMID 17590538).
  - forward direction; recombinant; 37 °C; concentration(unknown compound) 2.5e-09 M, Km(Dioctanoylglycerol pyrophosphate) 4.1e-05 ± 4e-06 M

Reaction: H2O + Dioctanoylglycerol pyrophosphate <-> Phosphate + Dioctanoyl phosphatidic acid (SABIO-RK)